A biosynthetic gene cluster
Organism: Streptomyces kaniharaensis (NCBI taxon 212423)
Biosynthetic class: other
Locus: WBOF01000001.1, positions 694601-730388. Evidence linking the locus to the compound: Knock-out studies; Enzymatic assays
Annotation: completeness unknown, quality questionable.

Genes, in cluster order
- F7Q99_03075 (MQS11296.1): SDR family oxidoreductase. predicted role: biosynthetic, additional
- F7Q99_03080 (MQS11297.1): SAICAR synthetase
- F7Q99_03085 (MQS11298.1): aminotransferase class I/II-fold pyridoxal phosphate-dependent enzyme. predicted role: biosynthetic, additional; domain order Aminotran_1_2
- F7Q99_03090 (MQS11299.1): hypothetical protein
- F7Q99_03095 (MQS11300.1): MFS transporter. predicted role: transport
- F7Q99_03100 (MQS11301.1): NtaA/DmoA family FMN-dependent monooxygenase. predicted role: biosynthetic, additional; EC 1.14.-.-
- F7Q99_03105 (MQS11302.1): LLM class flavin-dependent oxidoreductase
- F7Q99_03110 (MQS11303.1): phosphoribosylaminoimidazolecarboxamide formyltransferase
- F7Q99_03115 (MQS11304.1): adenylosuccinate synthase. EC 6.3.4.4
- F7Q99_03120 (MQS11305.1): hydroxyacid dehydrogenase. predicted role: biosynthetic, additional; domains 2-Hacid_dh_C
- F7Q99_03125 (MQS11306.1): sigma-70 family RNA polymerase sigma factor. predicted role: regulatory
- F7Q99_03130 (MQS11307.1): aminotransferase class III-fold pyridoxal phosphate-dependent enzyme. predicted role: biosynthetic, additional; domain order Aminotran_3
- F7Q99_03135 (MQS11308.1): class I tRNA ligase family protein. predicted role: biosynthetic, additional; domains MannoseP_isomer, MetRS-like
- F7Q99_03140 (MQS11309.1): SidA/IucD/PvdA family monooxygenase. predicted role: biosynthetic, additional
- F7Q99_03145 (MQS11310.1): saccharopine dehydrogenase
- F7Q99_03150 (MQS11311.1): ATP-grasp domain-containing protein. predicted role: biosynthetic, additional; domains ATP-grasp_3, ATP-grasp
- F7Q99_03155 (MQS11312.1): S9 family peptidase. predicted role: biosynthetic, additional; domains Peptidase_S9
- F7Q99_03160 (MQS11313.1): NUDIX domain-containing protein
- F7Q99_03165 (MQS11314.1): amidohydrolase family protein
- F7Q99_03170 (MQS11315.1): FAD-binding oxidoreductase. predicted role: biosynthetic, additional; domains DAO
- F7Q99_03175 (MQS11316.1): FAD-dependent oxidoreductase. predicted role: biosynthetic, additional; domains DAO
- F7Q99_03180 (MQS11317.1): adenylosuccinate lyase. predicted role: biosynthetic, additional; EC 4.3.2.2
- F7Q99_03185 (MQS11318.1): beta-ribofuranosylaminobenzene 5'-phosphate synthase
- F7Q99_03190 (MQS11319.1): Rieske 2Fe-2S domain-containing protein
- ssuE (F7Q99_03195, MQS11320.1): NADPH-dependent FMN reductase. EC 1.5.1.38
- F7Q99_03200 (MQS11321.1): phosphoribosylaminoimidazolesuccinocarboxamide synthase
- F7Q99_03205 (MQS11322.1): FAD-binding protein. predicted role: other
- F7Q99_03210 (MQS11323.1): carbohydrate kinase family protein

References: PMID 30942582, doi:10.1016/j.bmc.2022.116613

This cluster makes formycin A (MIBiG BGC0002282).

Compounds
- formycin A: SMILES C1=NC2=C(NN=C2C(=N1)N)[C@H]3[C@@H]([C@@H]([C@H](O3)CO)O)O; bioactivity: antiviral at 2.6 micromolar; database ids pubchem:447199